# neurotransmitter:Na+ symporter, NSS family
KEGG ortholog K03308
Symbol: TC.NSS

Functional classification
KEGG Orthology (KO) > Not Included in Pathway or Brite > Unclassified: signaling and cellular processes > Transport

Genes in model organisms
Bacillus subtilis subsp. subtilis 168: yhdH, yocR

Cross-references
COG: COG0733
GO: 0005328
TC: 2.A.22.4 2.A.22.5
